ubiquinol:oxygen oxidoreductase (superoxide-forming)
KEGG reaction R12508

[Equation]
2 Oxygen + Ubiquinol <=> 2 Superoxide + Ubiquinone + 2 H+

[Compounds]
Oxygen (C00007, O2)
H+ (C00080, H)
Ubiquinol (C00390, C14H20O4(C5H8)n)
Ubiquinone (C00399, C14H18O4(C5H8)n)
Superoxide (C00704, O2)

[Enzymes]
superoxide oxidase (EC 1.10.3.17)
